Organism: Homo sapiens

Components:
BMI1 (Polycomb complex protein BMI-1, UniProt P35226)
CBX2 (Chromobox protein homolog 2, UniProt Q14781)
PHC3 (Polyhomeotic-like protein 3, UniProt Q8NDX5)
RNF2 (E3 ubiquitin-protein ligase RING2, UniProt Q99496)

EC: 2.3.2.27
PDB structures: 2H0D, 7ND1
Evidence: biological system reconstruction evidence based on inference from background scientific knowledge used in manual assertion (ECO:0005547)
References: PMID 22325352, PMID 28087428, PMID 34680880, PMID 34009336

Complex: Polycomb repressive complex 1, RING2-PCGF4-CBX2-PHC3 variant
Complex Portal accession: CPX-7544
Also called: Canonical PRC1 complex; cPRC1.4 complex; RING1B-BMI1-CBX2-PHC3 complex

E3 ubiquitin-protein ligase that acts as a transcriptional repressor by mediating the monoubiquitination of Lys-119 of histone H2A, compacting chromatin, stalling RNA polymerase II and transcriptionally silencing genes critical for development. CBX2 stably binds to mitotic chromosomes, recruiting the canonical PRC1 components and this may be involved in chromosomal segregation and instability. CBX2 may recognize H3K27me3 in the chromatin but this may not be the main driver of its interaction with chromatin.

Properties: The RNF2 and PCGF component associate through extensive contacts between partially hydrophilic surfaces of their RING fingers, forming a heterodimeric RING ubiquitin ligase. The Ub-like motif in RNF2 binds the CBX protein. Ub-like motifs of PCGF2/4 proteins bind PHC family members. PRC1 aggregates may form in a cooperativity-driven, hierarchical manner, for example through heterodimerization of RING1-RNF2. MBT domain (IPR004092) proteins are often found associated with these complexes.

Gene Ontology: heterochromatin formation (GO:0031507); chromatin (GO:0000785); PRC1 complex (GO:0035102); negative regulation of DNA-templated transcription (GO:0045892); histone ubiquitin ligase activity (H2A-K119 specific) (GO:0140862)